EC 1.5.3.13: N1-acetylpolyamine oxidase (BRENDA) (part 2 of 2)

Expression:
- down-regulated (expression is down-regulated by dehydration stress); Selaginella lepidophylla [Sagor 2015]
- up-regulated (expression is up-regulated by thermospermine treatment); Selaginella lepidophylla [Sagor 2015]

Localisation:
- peroxisome; Mus musculus, Homo sapiens [Sjogren 2017, Keinaenen 2018, Di Paolo 2019]

Source tissue:
- brain; Homo sapiens [Vujcic 2003]
- breast cancer cell; Homo sapiens [Basu 2009]
- colonic cancer cell; Homo sapiens [Basu 2009]
- commercial preparation; Homo sapiens [Moriya 2012]
- gill; Branchiostoma japonicum [Wang 2016]
- hepatic cecum; Branchiostoma japonicum [Wang 2016]
- hindgut; Branchiostoma japonicum [Wang 2016]
- kidney (reduced level of PAO in neoplastic tissue); Homo sapiens [Vujcic 2003]
- liver; Mus musculus [Bianchi 2006]
- LNCaP cell (androgen-treated and untreated prostate adenocarcinoma cells); Homo sapiens [Basu 2009]
- lung cancer cell; Homo sapiens [Basu 2009]
- muscle; Branchiostoma japonicum [Wang 2016]
- notochord; Branchiostoma japonicum [Wang 2016]
- ovary; Branchiostoma japonicum [Wang 2016]
- ovary (reduced level of PAO in neoplastic tissue); Homo sapiens [Vujcic 2003]
- procambium; Arabidopsis thaliana [Kim 2014]
- prostate (reduced level of PAO in neoplastic tissue); Homo sapiens [Vujcic 2003]
- prostate gland; Homo sapiens [Basu 2009]
- testis; Branchiostoma japonicum [Wang 2016]
- vascular bundle; Arabidopsis thaliana [Kim 2014]

Variants:
- H69E (compared with the wild-type enzyme the mutant enzyme shows lower Vmax value and higher Km-value); Branchiostoma japonicum [Wang 2016]
- H69Q (compared with the wild-type enzyme the mutant enzyme shows lower Vmax value and higher Km-value); Branchiostoma japonicum [Wang 2016]
- K315M (compared with the wild-type enzyme the mutant enzyme shows lower Vmax value and higher Km-value); Branchiostoma japonicum [Wang 2016]
- N313A (dramatic reduction in catalytic efficiency with substrate N1-acetylspermine); Mus musculus [Sjogren 2017]
- N313D (dramatic reduction in catalytic efficiency with substrate N1-acetylspermine); Mus musculus [Sjogren 2017]
- N313L (dramatic reduction in catalytic efficiency with substrate N1-acetylspermine); Mus musculus [Sjogren 2017]
- N313T (dramatic reduction in catalytic efficiency with substrate N1-acetylspermine); Mus musculus [Sjogren 2017]
- T467S (compared with the wild-type enzyme the mutant enzyme shows lower Vmax value and higher Km-value); Branchiostoma japonicum [Wang 2016]
- T467Y (compared with the wild-type enzyme the mutant enzyme shows lower Vmax value and higher Km-value); Branchiostoma japonicum [Wang 2016]
- Y430F (mutation results in a 6fold decrease in the kcat value and the kcat/Km value for oxygen due to a comparable decrease in the rate constant for flavin reduction); Mus musculus [Royo 2005]

Subunits:
- x * 55000, calculated from sequence; Homo sapiens [Vujcic 2003]
- x * 56101, holoenzyme (FAD-containig), calculated from sequence; Mus musculus [Wu 2003]
- x * 59000, SDS-PAGE; Branchiostoma japonicum [Wang 2016]

Molecular weight:
- 55000 Da (x * 55000, calculated from sequence); Homo sapiens [Vujcic 2003]
- 56101 Da (x * 56101, holoenzyme (FAD-containig), calculated from sequence); Mus musculus [Wu 2003]

pH optimum:
- 7.5-10 (the rate constant for the reaction of the reduced enzyme with oxygen is not affected by a pH between 7.5 and 10); Mus musculus [Royo 2005]
- 8 (substrate: N1-acetylspermine); Branchiostoma japonicum [Wang 2016]
- 9 (assay at); Homo sapiens [Moriya 2012, Moriya 2014]

Temperature optimum:
- 30-37 °C; Branchiostoma japonicum [Wang 2016]
- 37 °C (assay at); Homo sapiens [Moriya 2012, Moriya 2014]

pI:
- 4.84 (calculated from sequence); Mus musculus [Wu 2003]
- 5.13 (calculated from sequence); Branchiostoma japonicum [Wang 2016]

Crystal structure:
- structure of APAO in its oxidized holo form and in complex with substrate and irreversible inhibitor MDL7252; Mus musculus [Sjogren 2017]

Cloning:
- cDNA is transiently transfected into HEK-293 cells; Homo sapiens [Vujcic 2003]
- expressed in HEK 293 cells; Homo sapiens [Moriya 2014]
- expression in Escherichia coli; Mus musculus [Bianchi 2006, Wu 2003]
- expression in HEK-293 cells; Homo sapiens [Moriya 2012]
- production of recombinant SelPAO5 protein in Escherichia coli; Selaginella lepidophylla [Sagor 2015]
- stable expression of hPAO-1 in A549 cell line; Homo sapiens [Wang 2005]
- transfection of A-549 cell; Homo sapiens [Han 2009]
- wild-type and mutant enzymes expressed in Escherichia coli; Branchiostoma japonicum [Wang 2016]

Purification:
- hPAO; Homo sapiens [Järvinen 2005]
- recombinant enzyme; Homo sapiens, Mus musculus [Wang 2005, Bianchi 2006, Wu 2003]

Application:
- analysis (assay method to measure N1-acetylpolyamine oxidase activity with N1,N11-didansylnorspermine as the substrate by high performance liquid chromatography. Among the dansylpolyamines, N1,N11-didansylnorspermine is a useful substrate for the development of the N1-acetylpolyamine oxidase assay method. Contaminating polyamines in biological samples do not interfere with the method); Rattus norvegicus [Takao 2010]
- analysis (assay method to measure N1-acetylpolyamine oxidase activity with N1,N11-didansylnorspermine as the substrate by high performance liquid chromatography. Applied to cell extract from Chinese hamster ovary cell samples, the PAO activity can easily be detected with as little as 10 microg of protein, which corresponds to 1105 cells. The method is rapid, sensitive and useful. Contaminating polyamines in biological samples do not interfere with the method); Cricetulus griseus [Takao 2010]
- medicine (high expression of APAO in A549 cells inhibits accumulation of antitumor polyamine analogue, N1-cyclopropylmethyl-N11-ethylnorspermine, decreases their sensitivity to the toxicity of N1-cyclopropylmethyl-N11-ethylnorspermine and prevents N1-cyclopropylmethyl-N11-ethylnorspermine-induced apoptosis); Homo sapiens [Han 2009]
- pharmacology (N,N'-butanedienyl butanediamine, i.e. MDL 72527 or CPC-200, a small molecule specific inhibitor of polyamine oxidase, effectively blocks androgen-induced reactive oxygen species production in human prostate cancer cells, as well as significantly delays prostate cancer progression and death in animals developing spontaneous prostate cancer); Homo sapiens [Basu 2009]
- synthesis (application of simple guide molecules, being either covalently attached to polyamines or used as a supplement to the substrate mixtures, for controlling the enzyme's regioselectivity and stereospecificity); Homo sapiens [Keinaenen 2018]

Names used:
- APAO; Homo sapiens, Mus musculus [Basu 2009, Moriya 2012, Moriya 2014, Sjogren 2017, Keinaenen 2018]
- AtPAO5; Arabidopsis thaliana [Kim 2014]
- Bjpao2; Branchiostoma japonicum [Wang 2016]
- HPAO; Homo sapiens [Jaervinen 2006, Järvinen 2005]
- hPAO-1; Homo sapiens [Wang 2005]
- MPAO; Mus musculus [Bianchi 2006, Wu 2003]
- N1-acetyl polyamine oxidase; Homo sapiens [Basu 2009]
- N1-acetylpolyamine oxidase; Homo sapiens [Wang 2005]
- PAO; Homo sapiens [Basu 2009]
- PAO5; Arabidopsis thaliana [Tavladoraki 2016]
- PAOh1; Homo sapiens [Basu 2009]
- PAOX; Mus musculus, Homo sapiens [Sjogren 2017, Keinaenen 2018, Di Paolo 2019, Khomutov 2018]
- polyamine oxidase; Mus musculus [Bianchi 2006]
- SelPAO5; Selaginella lepidophylla [Sagor 2015, Tavladoraki 2016]

References:
[Vujcic 2003] Vujcic, S.; Liang, P.; Diegelman, P.; Kramer, D.L.; Porter, C.W. Genomic identification and biochemical characterization of the mammalian polyamine oxidase involved in polyamine back-conversion (2003), Biochem. J., 370, 19-28.
[Royo 2005] Royo, M.; Fitzpatrick, P.F. Mechanistic studies of mouse polyamine oxidase with N1,N12-bisethylspermine as a substrate (2005), Biochemistry, 44, 7079-7084.
[Wang 2005] Wang, Y.; Hacker, A.; Murray-Stewart, T.; Frydman, B.; Valasinas, A.; Fraser, A.V.; Woster, P.M.; Casero Jr, R.A. Properties of recombinant human N1-acetylpolyamine oxidase (hPAO): potential role in determining drug sensitivity (2005), Cancer Chemother. Pharmacol., 56, 83-90.
[Bianchi 2006] Bianchi, M.; Polticelli, F.; Ascenzi, P.; Botta, M.; Federico, R.; Mariottini, P.; Cona, A. Inhibition of polyamine and spermine oxidases by polyamine analogues (2006), FEBS J., 273, 1115-1123.
[Jaervinen 2006] Jaervinen, A.; Keinaenen, T.A.; Grigorenko, N.A.; Khomutov, A.R.; Uimari, A.; Vepsaelaeinen, J.; Naervaenen, A.; Alhonen, L.; Jaenne, J. Guide molecule-driven stereospecific degradation of alpha-methylpolyamines by polyamine oxidase (2006), J. Biol. Chem., 281, 4589-4595.
[Wu 2003] Wu, T.; Yankovskaya, V.; McIntire, W.S. Cloning, sequencing, and heterologous expression of the murine peroxisomal flavoprotein, N1-acetylated polyamine oxidase (2003), J. Biol. Chem., 278, 20514-20525.
[Järvinen 2005] Järvinen, A.; Grigorenko, N.; Khomutov, A.R.; Hyvönen, M.T.; Uimari, A.; Vepsäläinen, J.; Sinervirta, R.; Keinänen, T.A.; Vujcic, S.; Alhonen, L.; Porter, C.W.; Jänne, J. Metabolic stability of alpha-methylated polyamine derivatives and their use as substitutes for the natural polyamines. (2005), J. Biol. Chem., 280, 6595-6601.
[Basu 2009] Basu, H.S.; Thompson, T.A.; Church, D.R.; Clower, C.C.; Mehraein-Ghomi, F.; Amlong, C.A.; Martin, C.T.; Woster, P.M.; Lindstrom, M.J.; Wilding, G. A small molecule polyamine oxidase inhibitor blocks androgen-induced oxidative stress and delays prostate cancer progression in the transgenic adenocarcinoma of the mouse prostate model (2009), Cancer Res., 69, 7689-7695.
[Takao 2010] Takao, K.; Sugita, Y.; Shirahata, A. Assay of N1-acetylpolyamine oxidase activity with N1,N11-didansylnorspermine as the substrate by ion-pair reversed phase high performance liquid chromatography (2010), Biol. Pharm. Bull., 33, 1089-1094.
[Han 2009] Han, Y.; Ren, Y.S.; Cao, C.Y.; Ren, D.M.; Zhou, Y.Q.; Wang, Y.L. Highly expressed N1-acetylpolyamine oxidase detoxifies polyamine analogue N1-cyclopropylmethyl-N11-ethylnorspermine in human lung cancer cell line A549 (2009), Chin. Med. Sci., 122, 1394-1399.
[Moriya 2012] Moriya, S.; Iwasaki, K.; Samejima, K.; Takao, K.; Kohda, K.; Hiramatsu, K.; Kawakita, M. A mass spectrometric method to determine activities of enzymes involved in polyamine catabolism (2012), Anal. Chim. Acta, 748, 45-52.
[Moriya 2014] Moriya, S.S.; Miura, T.; Takao, K.; Sugita, Y.; Samejima, K.; Hiramatsu, K.; Kawakita, M. Development of irreversible inactivators of spermine oxidase and N1-acetylpolyamine oxidase (2014), Biol. Pharm. Bull., 37, 475-480 .
[Sagor 2015] Sagor, G.H.; Inoue, M.; Kim, D.W.; Kojima, S.; Niitsu, M.; Berberich, T.; Kusano, T. The polyamine oxidase from lycophyte Selaginella lepidophylla (SelPAO5), unlike that of angiosperms, back-converts thermospermine to norspermidine (2015), FEBS Lett., 589, 3071-3078 .
[Tavladoraki 2016] Tavladoraki, P.; Cona, A.; Angelini, R. Copper-containing amine oxidases and FAD-dependent polyamine oxidases are key players in plant tissue differentiation and organ development (2016), Front. Plant Sci., 7, 824 .
[Wang 2016] Wang, H.; Liu, B.; Li, H.; Zhang, S. Identification and biochemical characterization of polyamine oxidases in amphioxus Implications for emergence of vertebrate-specific spermine and acetylpolyamine oxidases (2016), Gene, 575, 429-437 .
[Kim 2014] Kim, D.W.; Watanabe, K.; Murayama, C.; Izawa, S.; Niitsu, M.; Michael, A.J.; Berberich, T.; Kusano, T. Polyamine oxidase 5 regulates Arabidopsis growth through Thermospermine oxidase activity (2014), Plant Physiol., 165, 1575-1590 .
[Sjogren 2017] Sjogren, T.; Wassvik, C.; Snijder, A.; Aagaard, A.; Kumanomidou, T.; Barlind, L.; Kaminski, T.; Kashima, A.; Yokota, T.; Fjellstrom, O. The structure of murine N1-acetylspermine oxidase reveals molecular details of vertebrate polyamine catabolism (2017), Biochemistry, 56, 458-467 .
[Keinaenen 2018] Keinaenen, T.A.; Grigorenko, N.; Khomutov, A.R.; Huang, Q.; Uimari, A.; Alhonen, L.; Hyvoenen, M.T.; Vepsaelaeinen, J. Controlling the regioselectivity and stereospecificity of FAD-dependent polyamine oxidases with the use of amine-attached guide molecules as conformational modulators (2018), Biosci. Rep., 38, BSR20180527 .
[Di Paolo 2019] Di Paolo, M.L.; Cervelli, M.; Mariottini, P.; Leonetti, A.; Polticelli, F.; Rosini, M.; Milelli, A.; Basagni, F.; Venerando, R.; Agostinelli, E.; Minarini, A. Exploring the activity of polyamine analogues on polyamine and spermine oxidase methoctramine, a potent and selective inhibitor of polyamine oxidase (2019), J. Enzyme Inhib. Med. Chem., 34, 740-752 .
[Khomutov 2018] Khomutov, M.; Hyvonen, M.; Simonian, A.; Weisell, J.; Vepsalainen, J.; Alhonen, L.; Kochetkov, S.; Keinanen, T.; Khomutov, A. Acetylated derivatives of C-methylated analogues of spermidine synthesis and interaction with N1-acetylpolyamine oxidase (2018), Mendeleev Commun., 28, 479-481 .